# 15-cis-phytoene synthase
EC 2.5.1.32
Class: Transferases > Transferring alkyl or aryl groups, other than methyl groups > Transferring alkyl or aryl groups, other than methyl groups (only sub-subclass identified to date)
Systematic name: geranylgeranyl-diphosphate:geranylgeranyl-diphosphate geranylgeranyltransferase (15-cis-phytoene-forming)
Also called: PSY (gene name); crtB (gene name); prephytoene-diphosphate synthase; phytoene synthetase; PSase; geranylgeranyl-diphosphate geranylgeranyltransferase

Reaction:
* 2 geranylgeranyl diphosphate = 15-cis-phytoene + 2 diphosphate (overall reaction)
* (1a) 2 geranylgeranyl diphosphate = diphosphate + prephytoene diphosphate
* (1b) prephytoene diphosphate = 15-cis-phytoene + diphosphate

Reactions in KEGG:
* 2 Geranylgeranyl diphosphate <=> Diphosphate + Prephytoene diphosphate (R02065)
* Prephytoene diphosphate <=> all-trans-Phytoene + Diphosphate (R07270)
* 2 Geranylgeranyl diphosphate <=> all-trans-Phytoene + 2 Diphosphate (R07916)
* 2 Geranylgeranyl diphosphate <=> 15-cis-Phytoene + 2 Diphosphate (R10177)
* Prephytoene diphosphate <=> Diphosphate + 15-cis-Phytoene (R04218)

Substrates:
* geranylgeranyl diphosphate; prephytoene diphosphate

Products:
* 15-cis-phytoene; diphosphate; prephytoene diphosphate

Pathways:
* Carotenoid biosynthesis (map00906)
* Metabolic pathways (map01100)
* Biosynthesis of secondary metabolites (map01110)

Comment:
* Requires Mn2+ for activity. The enzyme condenses two molecules of geranylgeranyl diphosphate to give prephytoene diphosphate, followed by rearrangement of the cyclopropylcarbinyl intermediate to 15-cis-phytoene.

Orthologs:
* 15-cis-phytoene synthase (crtB, K02291): Arabidopsis PSY
* 15-cis-phytoene synthase / lycopene beta-cyclase (AL2, K17841)

History:
* EC 2.5.1.32 created 1984, modified 2005, modified 2012

References:
* Chamovitz D et al. Molecular cloning and expression in Escherichia coli of a cyanobacterial gene coding for phytoene synthase, a carotenoid biosynthesis enzyme. FEBS Lett 296:305-10 (1992) PMID:1537409
* Sandmann G and Misawa N. New functional assignment of the carotenogenic genes crtB and crtE with constructs of these genes from Erwinia species. FEMS Microbiol Lett 69:253-7 (1992) PMID:1555761
* Scolnik PA and Bartley GE. Nucleotide sequence of an Arabidopsis cDNA for phytoene synthase. Plant Physiol 104:1471-2 (1994) PMID:8016277
* Misawa N et al. Expression of a tomato cDNA coding for phytoene synthase in Escherichia coli, phytoene formation in vivo and in vitro, and functional analysis of the various truncated gene products. J Biochem (Tokyo) 116:980-5 (1994) PMID:7896759
* Schledz M et al. Phytoene synthase from Narcissus pseudonarcissus: functional expression, galactolipid requirement, topological distribution in chromoplasts and induction  during flowering. Plant J 10:781-92 (1996) PMID:8953242
